Plicamycin
Rattus norvegicus, Comparative Toxicogenomics Database, MeSH D008926

Plicamycin results in decreased expression of mRNA:
- Ankrd37, Atp7a, Cybrd1, Epas1, Slc11a2, Slc40a1, Sp1 (PMID 23814049)

Plicamycin results in increased expression of mRNA:
- Tfrc (PMID 23814049)

Interactions in context:
- Plicamycin inhibits the reaction [AGT protein results in increased expression of TGFB1 mRNA] (PMID 25398788)
- Plicamycin inhibits the reaction [cobaltous chloride results in increased expression of ATP7A mRNA] (PMID 23814049)
- Plicamycin inhibits the reaction [Tetradecanoylphorbol Acetate results in increased expression of BNIP3L mRNA] (PMID 16291751)
- Plicamycin inhibits the reaction [cobaltous chloride results in increased expression of CYBRD1 mRNA] (PMID 23814049)
- Plicamycin inhibits the reaction [cobaltous chloride results in increased expression of SLC11A2 mRNA] (PMID 23814049)
- Plicamycin inhibits the reaction [cobaltous chloride results in increased expression of SLC40A1 mRNA] (PMID 23814049)
